Cellobiose + H2O <=> 2 beta-D-Glucose
KEGG reaction R06092

Equation
Cellobiose + H2O <=> 2 beta-D-Glucose

Compounds
* H2O (C00001, H2O)
* beta-D-Glucose (C00221, C6H12O6)

Enzymes
* beta-glucosidase (EC 3.2.1.21)

Comment
* Same as: R00026
